Candidate Homo sapiens genes, from OCR of the figure and alias matching: FLNA, ABL2, RERE, CD4, CD8A, CD8B, CGAS, STING1, TBK1, IRF3, IFNB1, IL6, CXCL10, GNPTAB

Caption: Schematic of the synthesis and the activation mechanism of cGAS-STING pathway of Mn-CDs. (A) Schematic illustration of the preparation process of Mn-CDs. (B) Schematic illustration of Mn-CDs triggering synergistic antitumor immunity via ROS-mediated ICD and cGAS-STING pathway activation
Paper: Dual-targeted manganese-doped carbon dots activate the cGAS–STING pathway and immunogenic cell death for potent glioblastoma immunotherapy. Zhen Li, et al. Mater Today Bio. 2026 Jun;38(NA). PMC13087593, S1
Pathway figure: The synthesis and the activation mechanism of cGAS-STING pathway of Mn-CDs
